Acetamides
organism not stated, Comparative Toxicogenomics Database, MeSH D000081

Acetamides analog binds to protein:
- OPRK1 (PMID 16263278)

Interactions in context:
- Acetamides analog binds to and results in decreased activity of ANPEP protein (PMID 17433673)
- Acetamides analog binds to and results in decreased activity of MMP2 protein (PMID 17433673)
